Possible Homo sapiens genes, matched automatically to the figure's text: ADO, APP, NDP, AR, SAMD9L

Caption: Role of CobT in the late steps of AdoCbl biosynthesis. This branch of the AdoCbl biosynthetic pathway is known as the NLA pathway. The black box in the inner membrane represents the corrinoid-specific ABC transporter BtuCD. The inset shows the chemical structure of AdoCbl; the coring ring in the scheme is represented by the rhomboid cartoon with the Co ion in the middle.
Paper: Functional Analysis of the Nicotinate Mononucleotide:5,6-Dimethylbenzimidazole Phosphoribosyltransferase (CobT) Enzyme, Involved in the Late Steps of Coenzyme B12 Biosynthesis in Salmonella enterica  . Kathy R. Claas, et al. J Bacteriol. 2010 Jan;192(1):145-154. PMC2798273, FIG. 1
Pathway figure: Role of CobT in the late steps of AdoCbl biosynthesis
